C-1027 biosynthetic gene cluster from Streptomyces globisporus (MIBiG BGC0000965)

Organism: Streptomyces globisporus (NCBI taxon 1908)
Biosynthetic class: PKS, Iterative type I
Locus: AY048670.1. Evidence linking the locus to the compound: Knock-out studies
Annotation: completeness complete, quality questionable.

Compounds
- C-1027: C43H42ClN3O13, 843.2406 Da; SMILES COC1=CC2=C(NC(=O)C(=C)O2)C(=C1)C(=O)OC1COC(=O)CC(N)C2=CC(O)=C(OC3C#CC=C1C#CC1=CC=C[C@]31O[C@@H]1OC(C)(C)[C@H](C(O)C1O)N(C)C)C(Cl)=C2; bioactivity: antibacterial, cytotoxic; database ids npatlas:NPA018592, pubchem:5281917

Assembly line
Module 1 on sgcE (PKS modular): ketosynthase - acyltransferase - ketoreductase (stereochemistry A) - dehydratase - ACP. iterative

Genes, in cluster order
- AAL06648.1: hydroxylase-like protein
- AAL06649.1: viral infectivity potentiator-like protein. predicted role: biosynthetic, additional
- AAL06650.1: truncated methionine synthase-like protein
- AAL06651.1: transcription factor
- AAL06652.1: putative primase
- sgcB1 (AAL06653.1): glycerol phosphate ABC transporter. role: transport
- sgcB2 (AAL06654.1): UvrA-like drug resistance pump. role: transport
- sgcB3 (AAL06655.1): Na/H efflux pump. role: transport
- sgcC3 (AAL06656.1): alkylhalidase. role: tailoring (shown by activity assay); domains Trp_halogenase
- sgcA1 (AAL06657.1): dNTP-glucose synthase. role: precursor biosynthesis (shown by activity assay); domains NTP_transf_3
- cagA (AAL06658.1): C-1027 apoprotein. role: resistance/immunity (shown by activity assay); domains Neocarzinostat
- sgcA4 (AAL06659.1): amino transferase. role: precursor biosynthesis; domain order Aminotran_1_2
- sgcA5 (AAL06660.1): N-methyl transferase. role: precursor biosynthesis (shown by activity assay)
- sgcA3 (AAL06661.1): C-methyl transferase. role: precursor biosynthesis
- sgcF (AAL06662.1): epoxide hydrolase. role: tailoring (shown by activity assay); domains PF00561
- sgcD1 (AAL06663.1): anthranilate synthase II. role: precursor biosynthesis (shown by activity assay)
- sgcD (AAL06664.1): anthranilate synthase I. role: precursor biosynthesis (shown by activity assay)
- sgcD5 (AAL06665.1): putative phenylacetyl CoA ligase. role: precursor biosynthesis (shown by activity assay); domain order AMP-binding
- sgcG (AAL06666.1): hypothetical Fe-S flavoprotein. role: precursor biosynthesis (shown by activity assay)
- sgcD6 (AAL06667.1): 3-O-acyltransferase. role: tailoring (shown by activity assay)
- sgcA2 (AAL06668.1): dNTP-4-keto-6-deoxyglucose epimerase. role: precursor biosynthesis; domains dTDP_sugar_isom
- sgcD2 (AAL06669.1): squalene monooxygenase-like protein. predicted role: biosynthetic, additional
- sgcA6 (AAL06670.1): glycosyl transferase. role: tailoring (shown by knock-out); domains MGT
- sgcA (AAL06671.1): dNTP-glucose dehydratase. role: precursor biosynthesis (shown by knock-out); domain order NAD_binding_4
- sgcB (AAL06672.1): transmembrane efflux protein. role: transport
- sgcH (AAL06673.1): coenzyme F390 synthase-like protein. predicted role: biosynthetic, additional; domain order AMP-binding
- sgcC (AAL06674.1): chlorophenol-4-monooxygenase. role: tailoring (shown by activity assay)
- sgcI (AAL06675.1): haloacetate dehalogenase. predicted role: biosynthetic, additional; domains Abhydrolase_6
- sgcJ (AAL06676.1): Unknown
- sgcK (AAL06677.1): citrate/shikimate transporter. role: transport
- sgcC5 (AAL06678.1): C-domain type II peptide synthetase. role: tailoring (shown by activity assay); domain order Condensation_LCL
- sgcC2 (AAL06679.1): type II PCP. role: precursor biosynthesis (shown by activity assay); domain order PCP
- sgcC4 (AAL06680.1): putative ammonia lyase/transferase. role: precursor biosynthesis (shown by activity assay)
- sgcC1 (AAL06681.1): A-domain type II peptide synthetase. role: precursor biosynthesis (shown by activity assay); domain order AMP-binding
- sgcB4 (AAL06682.1): antibiotic transporter. role: transport
- sgcD4 (AAL06683.1): O-methyltransferase. role: tailoring
- sgcD3 (AAL06684.1): P450 hydroxylase. role: tailoring; domains p450
- sgcL (AAL06685.1): oxidoreductase. predicted role: biosynthetic, additional; domains Acyl-CoA_dh_N
- sgcM (AAL06686.1): Unknown
- sgcN (AAL06687.1): oxidoreductase. predicted role: biosynthetic, additional; domain order PKS_KR
- sgcO (AAL06688.1): Unknown
- sgcR (AAL06689.1): Regulator. role: regulation (shown by knock-out)
- sgcQ (AAL06690.1): putative oxidase
- sgcE11 (AAL06691.1): Unknown
- sgcE10 (AAL06692.1): thioesterase. role: scaffold biosynthesis (shown by activity assay)
- sgcE9 (AAL06693.1): oxidoreductase. predicted role: biosynthetic, additional; domains DAO
- sgcE8 (AAL06694.1): putative regulatory protein
- sgcR1 (AAL06695.1): regulatory protein. role: regulation (shown by other in vivo study)
- sgcR2 (AAL06696.1): putative regulatory protein. role: regulation (shown by other in vivo study)
- sgcE7 (AAL06697.1): P450 hydroxylase. predicted role: biosynthetic, additional; domains p450
- sgcE6 (AAL06698.1): oxidoreductase. predicted role: biosynthetic, additional
- sgcE (AAL06699.1): polyketide synthase. role: scaffold biosynthesis (shown by activity assay); domain order PKS_KS(Enediyne-KS) - PKS_AT - PKS_KR - PKS_DH
- sgcE5 (AAL06700.1): Unknown
- sgcE4 (AAL06701.1): Unknown
- sgcE3 (AAL06702.1): hypothetical protein
- sgcE2 (AAL06703.1): hypothetical protein
- sgcE1 (AAL06704.1): hypothetical protein. predicted role: regulatory
- sgcS (AAL06705.1): hypothetical protein
- sgcT (AAL06706.1): hypothetical protein
- sgcR3 (AAL06707.1): TylR regulatory protein-like protein. role: regulation (shown by other in vivo study)
- AAL06708.1: putative primase/helicase
- AAL06709.1: unknown
- AAL06710.1: hypothetical protein
- AAL06711.1: hypothetical protein
- AAL06712.1: unknown
- AAL06713.1: putative primase/helicase-like protein

References: PMID 12183628, PMID 10639366, PMID 12785829, PMID 14580219, PMID 14987060, PMID 16104723, PMID 16887797, PMID 17234789, PMID 17516659, PMID 17887753, PMID 18052279, PMID 18182490, PMID 18426211, PMID 19246381, PMID 19817865, PMID 19856960, PMID 20551990, PMID 21250756, PMID 22519717